Myo-inositol degradation into acetyl-CoA in Bacillus cereus (strain G9842)

Class: Polyol metabolism

Sub-pathway: acetyl-CoA from myo-inositol
Step 7 of 7: Malonate-semialdehyde dehydrogenase, gene iolA (BCG9842_B3004), UniProt B7IW48, EC 1.2.1.27
  3-oxopropanoate + NAD(+) + CoA + H2O => hydrogencarbonate + acetyl-CoA + NADH + H(+) [RHEA:76615]
  2-methyl-3-oxopropanoate + NAD(+) + CoA + H2O => propanoyl-CoA + hydrogencarbonate + NADH + H(+) [RHEA:20804]
  Evidence for the pathway: by sequence model
